GSD IV

Organism: Homo sapiens
Source: Reactome R-HSA-3878781

Parent pathway: Glycogen storage diseases

Normally, cytosolic glycogen branching enzyme (GBE1) associated with glycogen granules transfers terminal alpha(1,4) glucose blocks to form alpha(1,6) branches on growing glycogen molecules of both liver and muscle types. In the absence of GBE1 activity, abnormal amylopectin-like glycogen with longer alpha(1,4) chains and fewer branch points forms in all tissues where glycogen is normally found. Presentation of the disease is clinically heterogeneous: missense and nonsense mutations associated with little or no enzyme activity can lead to progressive liver disease or neuromuscuolar disease (Bao et al. 1996; Bruno et al. 2004).
References, PMID: 8613547, 15452297

Steps:

Reaction 1: Defective GBE1 does not catalyze branch formation in growing glycogen chains (liver)
Normally, cytosolic glycogen branching enzyme (GBE1) associated with glycogen granules transfers terminal alpha(1,4) glucose blocks to form alpha(1,6) branches on growing glycogen molecules of both liver and muscle types. In the absence of GBE1 activity, abnormal amylopectin-like glycogen with longer alpha(1,4) chains and fewer branch points forms in all tissues where glycogen is normally found. Presentation of the disease is clinically heterogeneous. The two missense mutant alleles annotated here, associated with near-complete loss of GBE1 activity, lead to progressive liver disease.A nonsense mutant allele R524X and a large internal deletion are also associated with this presentation, while a L224P missense mutation is associated with partial reduction of enzyme activity and nonprogressive liver disease (Bao et al. 1996) and other missense and nonsense mutations (e.g., H243R, R637X) are associated with absent enzyme activity and a neuromuscular disease presentation (Bruno et al. 2004). GBE1 deficiency is thus well-established as the molecular basis of GSD IV, but the basis of its variable presentation in children with little or no enzyme activity remains unclear.
Failed reaction: it does not take place, and no products form. Normal inputs: polyGlc-GYG2:GYS2-a tetramer
Takes place in: cytosol
Defective catalyst: GBE1 mutants, lacking its normal 1,4-alpha-glucan branching enzyme activity (EC 2.4.1.18)
Where:
  polyGlc-GYG2:GYS2-a tetramer = complex of Mg2+, 2 GYS2, 2 poly((1,4)-alpha-glucosyl)GYG2
  poly((1,4)-alpha-glucosyl)GYG2: with O4'-glucosyl-L-tyrosine at 228
  GBE1 mutants = any of GBE1 F257L, GBE1 R515C
References, PMID: 8613547, 15452297

Members (3): GBE1, GYG2, GYS2